# 2-Ethylidene-1,5-dimethyl-3,3-diphenylpyrrolidine
KEGG compound C16659
Also called: EDDP

Properties:
* Formula: C20H23N
* Exact mass: 277.1831
* Mol weight: 277.40

Reactions:
* Methadone <=> 2-Ethylidene-1,5-dimethyl-3,3-diphenylpyrrolidine (R08339, EC 1.14.14.-)
* 2-Ethylidene-1,5-dimethyl-3,3-diphenylpyrrolidine <=> 2-Ethyl-5-methyl-3,3-diphenyl-1-pyrroline (R08340, EC 1.14.14.-)

Pathways:
* Drug metabolism - cytochrome P450 (map00982)

Cross-references:
* CAS: 30223-73-5
* PubChem: 51090983
* ChEBI: 80645
* J-GLOBAL: J600.731G
